Regulon: Fnr regulon
Organism: Enterobacter sp. 638
Source: RegPrecise 3
Regulator type: Transcription factor
Regulation mode: activator (repressor)
Size: 126 genes in 54 operons
Method: comparative genomics reconstruction; positions are relative to the first gene's start codon
Biological process: Energy metabolism; Anaerobic metabolism
Effector: Oxygen
Regulator family: CRP
Regulator locus tag: Ent638_1853
Regulog: Fnr - Enterobacteriales

Regulated operons:
Operon cydA-cydB
  Sites: TTGATTTAAATCAA at -352 (score 5.6); TTGTCCCCGATCAA at -300 (score 3.8)
  cydA (Ent638_1230): Cytochrome d ubiquinol oxidase subunit I (EC 1.10.3.-)
  cydB (Ent638_1231): Cytochrome d ubiquinol oxidase subunit II (EC 1.10.3.-)
Operon upp-uraA2
  Site: TTGATCACCGTCAA at -97 (score 4.4)
  upp (Ent638_2986): Uracil phosphoribosyltransferase (EC 2.4.2.9)
  uraA2 (Ent638_2985): Uracil permease
Operon glgB-glgX-glgC-glgA-glgP
  Site: TTGTTAAATCTCAG at -241 (score 3.7)
  glgB (Ent638_3840): 1,4-alpha-glucan (glycogen) branching enzyme, GH-13-type (EC 2.4.1.18)
  glgX (Ent638_3839): Glycogen debranching enzyme (EC 3.2.1.-)
  glgC (Ent638_3838): Glucose-1-phosphate adenylyltransferase (EC 2.7.7.27)
  glgA (Ent638_3837): Glycogen synthase, ADP-glucose transglucosylase (EC 2.4.1.21)
  glgP (Ent638_3836): Glycogen phosphorylase (EC 2.4.1.1)
Operon narX-narL
  Site: TTGATATAAATCAA at -251 (score 5.5)
  narX (Ent638_2317): Nitrate/nitrite sensor protein NarX (EC 2.7.3.-)
  narL (Ent638_2318): Nitrate/nitrite response regulator protein NarL, LuxR family
Operon dcuC
  Site: TTGATTTTAGTCAT at -102 (score 4.4)
  dcuC (Ent638_1152): C4-dicarboxylate transporter DcuC (TC 2.A.61.1.1)
Operon yfiD
  Sites:  at -172 (score 5.2);  at -120 (score 5.1)
  yfiD (Ent638_3064): Stress-induced alternate pyruvate formate-lyase subunit
Operon yhcC
  Sites: TTTATTCAAATGAA at -65 (score 3.7); TTGATCCAGGTCAT at -32 (score 4)
  yhcC (Ent638_3655): COG1242: Predicted Fe-S oxidoreductase
Operon Ent638_4125-Ent638_4126-Ent638_4127-Ent638_4128-Ent638_4129-Ent638_4130-Ent638_4131-Ent638_4132-atpC
  Site: TTGATTAATATGAC at -292 (score 3.7)
  Ent638_4125: ATP synthase protein I
  Ent638_4126: ATP synthase A chain (EC 3.6.3.14)
  Ent638_4127: ATP synthase C chain (EC 3.6.3.14)
  Ent638_4128: ATP synthase B chain (EC 3.6.3.14)
  Ent638_4129: ATP synthase delta chain (EC 3.6.3.14)
  Ent638_4130: ATP synthase alpha chain (EC 3.6.3.14)
  Ent638_4131: ATP synthase gamma chain (EC 3.6.3.14)
  Ent638_4132: ATP synthase beta chain (EC 3.6.3.14)
  atpC (Ent638_4133): ATP synthase epsilon chain (EC 3.6.3.14)
Operon ycgM-citC-citD-citE-citF-citX-citG
  Site: TTTATAAAGGTCAA at 19 (score 4.1)
  ycgM (Ent638_3376): Fumarylacetoacetate hydrolase family protein
  citC (Ent638_3375): [Citrate [pro-3S]-lyase] ligase (EC 6.2.1.22)
  citD (Ent638_3374): Citrate lyase gamma chain, acyl carrier protein (EC 4.1.3.6)
  citE (Ent638_3373): Citrate lyase beta chain (EC 4.1.3.6)
  citF (Ent638_3372): Citrate lyase alpha chain (EC 4.1.3.6)
  citX (Ent638_3371): Apo-citrate lyase phosphoribosyl-dephospho-CoA transferase (EC 2.7.7.61)
  citG (Ent638_3370): 2-(5-triphosphoribosyl)-3-dephosphocoenzyme-A synthase (EC 2.7.8.25)
Operon yfgF
  Site: TTGATTTAAGTCAA at -147 (score 5.2)
  yfgF (Ent638_2992): Predicted cytochrome C-type biogenesis protein
Operon nirB-nirD-nirC-cysG
  Site: TTGATTTGCATCAA at -72 (score 5)
  nirB (Ent638_3793): Nitrite reductase, large subunit (EC 1.7.1.4)
  nirD (Ent638_3794): Nitrite reductase, small subunit (EC 1.7.1.4)
  nirC (Ent638_3795): Nitrite transporter
  cysG (Ent638_3796): Siroheme synthase / Precorrin-2 oxidase (EC 1.3.1.76) / Sirohydrochlorin ferrochelatase (EC 4.99.1.4) / Uroporphyrinogen-III methyltransferase (EC 2.1.1.107)
Operon hemA-prfA-prmC
  Site: TTGTCTTAAATCAT at -82 (score 4.3)
  hemA (Ent638_2338): Glutamyl-tRNA reductase (EC 1.2.1.70)
  prfA (Ent638_2337): Peptide chain release factor 1
  prmC (Ent638_2336): Protein-N(5)-glutamine methyltransferase PrmC, methylates polypeptide chain release factors RF1 and RF2
Operon pfkA
  Site: CTGACCTGAATCAA at -174 (score 4)
  pfkA (Ent638_4056): 6-phosphofructokinase (EC 2.7.1.11)
Operon ackA
  Site: ATGATGTTAATCAT at -92 (score 4.1)
  ackA (Ent638_2840): Acetate kinase (EC 2.7.2.1)
Operon dmsA-dmsB-dmsC
  Site: TCTATGAAAATCAA at -3 (score 3.8)
  dmsA (Ent638_1418): Anaerobic dimethyl sulfoxide reductase chain A (EC 1.8.99.-)
  dmsB (Ent638_1419): Anaerobic dimethyl sulfoxide reductase chain B (EC 1.8.99.-)
  dmsC (Ent638_1420): Anaerobic dimethyl sulfoxide reductase chain C (EC 1.8.99.-)
Operon ydeJ
  Site: TTCAGTAAAATCAA at -81 (score 4.1)
  ydeJ (Ent638_3132): Competence/damage-inducible protein CinA
Operon ndh
  Site: TTGATTCATATCAA at -149 (score 5.1)
  ndh (Ent638_1624): NADH dehydrogenase (EC 1.6.99.3)
Operon ybiY-ybiW
  Site: TTGACGCACATCAA at -68 (score 4.4)
  ybiY (Ent638_1318): Pyruvate formate-lyase activating enzyme (EC 1.97.1.4)
  ybiW (Ent638_1317): Pyruvate formate-lyase (EC 2.3.1.54)
Operon moaA-moaB-moaC-moaD-moaE
  Site: ATGACGTATATCAA at -236 (score 4.4)
  moaA (Ent638_1273): Molybdenum cofactor biosynthesis protein MoaA
  moaB (Ent638_1274): Molybdenum cofactor biosynthesis protein MoaB
  moaC (Ent638_1275): Molybdenum cofactor biosynthesis protein MoaC
  moaD (Ent638_1276): Molybdenum cofactor biosynthesis protein MoaD
  moaE (Ent638_1277): Molybdenum cofactor biosynthesis protein MoaE
Operon dcuS-dcuR
  Site: TTTATATAGGTCAC at -122 (score 3.7)
  dcuS (Ent638_2555): Fumarate respiration sensor kinase protein DcuS
  dcuR (Ent638_2556): Fumarate respiration transcriptional regulator DcuR
Operon nikA-nikB-nikC-nikD-nikE-nikR
  Site: TTGATCCAGCACAG at -85 (score 3.5)
  nikA (Ent638_1834): Nickel ABC transporter, periplasmic nickel-binding protein NikA (TC 3.A.1.5.3)
  nikB (Ent638_1835): Nickel transport system permease protein NikB (TC 3.A.1.5.3)
  nikC (Ent638_1836): Nickel transport system permease protein NikC (TC 3.A.1.5.3)
  nikD (Ent638_1837): Nickel transport ATP-binding protein NikD (TC 3.A.1.5.3)
  nikE (Ent638_1838): Nickel transport ATP-binding protein NikE (TC 3.A.1.5.3)
  nikR (Ent638_1839): Nickel responsive regulator NikR
Operon glpA-glpB-glpC
  Site: ATGTTCGAAATCAA at -69 (score 4.3)
  glpA (Ent638_2805): Anaerobic glycerol-3-phosphate dehydrogenase subunit A (EC 1.1.5.3)
  glpB (Ent638_2806): Anaerobic glycerol-3-phosphate dehydrogenase subunit B (EC 1.1.5.3)
  glpC (Ent638_2807): Anaerobic glycerol-3-phosphate dehydrogenase subunit C (EC 1.1.5.3)
Operon aceB-aceA-aceK
  Site: TTGATTTTAGAAAA at -111 (score 4)
  aceB (Ent638_0218): Malate synthase (EC 2.3.3.9)
  aceA (Ent638_0219): Isocitrate lyase (EC 4.1.3.1)
  aceK (Ent638_0220): Isocitrate dehydrogenase phosphatase (EC 2.7.11.5)/kinase (EC 3.1.3.-)
Operon frdA-frdB-frdC-frdD
  Site: TTGCGGAATAACAA at -31 (score 3.6)
  frdA (Ent638_0343): Succinate dehydrogenase flavoprotein subunit (EC 1.3.99.1)
  frdB (Ent638_0342): Succinate dehydrogenase iron-sulfur protein (EC 1.3.99.1)
  frdC (Ent638_0341): Fumarate reductase subunit C
  frdD (Ent638_0340): Fumarate reductase subunit D
Operon focA-pflB
  Site: ATGATCTATATCAA at -74 (score 4.9)
  focA (Ent638_1424): Formate efflux transporter (TC 2.A.44 family)
  pflB (Ent638_1423): Pyruvate formate-lyase (EC 2.3.1.54)
Operon glpT
  Site: TTGATTTCGAACAT at -197 (score 4.2)
  glpT (Ent638_2804): Glycerol-3-phosphate transporter
Operon narG-narH-narJ-narI
  Site: TTGATCGTTATCAA at -100 (score 4.7)
  narG (Ent638_2315): Respiratory nitrate reductase alpha chain (EC 1.7.99.4)
  narH (Ent638_2314): Respiratory nitrate reductase beta chain (EC 1.7.99.4)
  narJ (Ent638_2313): Respiratory nitrate reductase delta chain (EC 1.7.99.4)
  narI (Ent638_2312): Respiratory nitrate reductase gamma chain (EC 1.7.99.4)
Operon adhE
  Site: TTGATTCAGATCAT at -249 (score 4.5)
  adhE (Ent638_2304): Alcohol dehydrogenase (EC 1.1.1.1); Acetaldehyde dehydrogenase (EC 1.2.1.10)
Operon dcuA
  Site: TTGTTAATAAGCAA at -25 (score 3.8)
  dcuA (Ent638_0325): Anaerobic C4-dicarboxylate transporter
Operon ybhK
  Site: TTGATATACGTCAT at -90 (score 4.5)
  ybhK (Ent638_1272): Predicted transferase, NAD(P)-binding
Operon malP-malQ
  Site: CTGATACGCGTCAA at -340 (score 3.7)
  malP (Ent638_3830): Maltodextrin phosphorylase (EC 2.4.1.1)
  malQ (Ent638_3829): 4-alpha-glucanotransferase (amylomaltase) (EC 2.4.1.25)
Operon moeA-moeB
  Site: TCTATAAATATCAT at -155 (score 3.3)
  moeA (Ent638_1321): Molybdopterin biosynthesis protein MoeA
  moeB (Ent638_1320): Molybdopterin biosynthesis protein MoeB
Operon tdcA-tdcB-tdcC-tdcD-tdcE
  Site: TTGATCAATATCAG at -184 (score 4.5)
  tdcA (Ent638_3565): Threonine catabolism transcriptional regulator TdcA, LysR family
  tdcB (Ent638_3564): Threonine dehydratase, catabolic (EC 4.3.1.19)
  tdcC (Ent638_3563): L-threonine transporter, anaerobically inducible
  tdcD (Ent638_3562): Propionate kinase (EC 2.7.2.15) / Acetate kinase (EC 2.7.2.1)
  tdcE (Ent638_3561): 2-ketobutyrate formate-lyase (EC 2.3.1.-) / Pyruvate formate-lyase (EC 2.3.1.54)
Operon fdnG-fdnG-fdnH-fdnI
  Site: TTGATTTGACGCAA at -77 (score 3.9)
  fdnG (Ent638_2055): Formate dehydrogenase N alpha subunit (EC 1.2.1.2) @ selenocysteine-containing
  fdnG (Ent638_2054): Formate dehydrogenase N alpha subunit (EC 1.2.1.2) @ selenocysteine-containing
  fdnH (Ent638_2053): Formate dehydrogenase O beta subunit (EC 1.2.1.2)
  fdnI (Ent638_2052): Formate dehydrogenase N gamma subunit (EC 1.2.1.2)
Operon acnA
  Site: TTGTTTTATCTCAA at -135 (score 4.6)
  acnA (Ent638_2192): Aconitate hydratase (EC 4.2.1.3); 2-methylisocitrate dehydratase (EC 4.2.1.99)
Operon uxaC-uxaA
  Site: TTGATCTAACTCAC at -105 (score 4.2)
  uxaC (Ent638_3546): Uronate isomerase (EC 5.3.1.12)
  uxaA (Ent638_3545): Altronate hydrolase (EC 4.2.1.7)
Operon norV-norW
  Site: TTGACAGTAAACAA at -147 (score 4.1)
  norV (Ent638_3182): Anaerobic nitric oxide reductase flavorubredoxin
  norW (Ent638_3183): Nitric oxide reductase FlRd-NAD(+) reductase (EC 1.18.1.-)
Operon dcuB
  Site: TTGAATTTATACAA at -93 (score 3.6)
  dcuB (Ent638_2479): C4-dicarboxylate transporter DcuB
Operon gltA
  Site: TCGCGCTAGATCAA at -147 (score 3.6)
  gltA (Ent638_1221): Citrate synthase (EC 2.3.3.1)
Operon pdhR-aceE-aceF-lpdA
  Site: CTGATTTCAATCAA at -116 (score 4.7)
  pdhR (Ent638_0659): Pyruvate dehydrogenase complex transcriptional regulator PdhR, GntR family
  aceE (Ent638_0660): Pyruvate dehydrogenase E1 component (EC 1.2.4.1)
  aceF (Ent638_0661): Dihydrolipoamide acetyltransferase component of pyruvate dehydrogenase complex (EC 2.3.1.12)
  lpdA (Ent638_0662): Dihydrolipoamide dehydrogenase of pyruvate dehydrogenase complex (EC 1.8.1.4)
Operon nrdD-nrdG
  Sites: TTGTTCTGAATCAA at -244 (score 4.7); TTGATGCAAATCAC at -213 (score 4.2)
  nrdD (Ent638_0437): Ribonucleotide reductase of class III (anaerobic), large subunit (EC 1.17.4.2)
  nrdG (Ent638_0436): Ribonucleotide reductase of class III (anaerobic), activating protein (EC 1.97.1.4)
Operon ung
  Sites: TTGACCTAAATCAA at -194 (score 5); TTGTTTTATATCAA at -142 (score 5.1); CTGATGAAAAACAA at 34 (score 4.2)
  ung (Ent638_3065): Uracil-DNA glycosylase (EC 3.2.2.27)
Operon feoA-feoB-feoC
  Site: TTGAGCAAGGTCAA at -133 (score 4.2)
  feoA (Ent638_3821): Ferrous iron transport protein A
  feoB (Ent638_3822): Ferrous iron transport protein B
  feoC (Ent638_3823): Ferrous iron-sensisng transcriptional regulator FeoC, FeoC family
Operon ynfI
  Site: TTGATGGGGATTAA at -107 (score 3.7)
  ynfI (Ent638_1925): Putative oxidoreductase component of anaerobic dehydrogenases; Functional role page for Chaperone protein TorD
Operon ssuE-ssuA-ssuD-ssuC-ssuB
  Site: TTGACCTGAGGCAA at -181 (score 3.5)
  ssuE (Ent638_1456): FMN reductase (EC 1.5.1.29)
  ssuA (Ent638_1455): Sulfonate ABC transporter, periplasmic sulfonate-binding protein ssuA / Alkanesulfonates-binding protein
  ssuD (Ent638_1454): Alkanesulfonate monooxygenase (EC 1.14.14.5)
  ssuC (Ent638_1453): Alkanesulfonates transport system permease protein
  ssuB (Ent638_1452): Alkanesulfonates ABC transporter ATP-binding protein / Sulfonate ABC transporter, ATP-binding subunit SsuB
Operon aspA
  Site: TTAATAATTATCAT at -184 (score 3.6)
  aspA (Ent638_0326): Aspartate ammonia-lyase (EC 4.3.1.1)
Operon dcuA
  Site: TTGTTAATAAGCAA at -25 (score 3.8)
  dcuA (Ent638_0325): C4-dicarboxylate transporter DcuA
Operon sodA
  Site: ATGATACAAAAAAA at -132 (score 3.6)
  sodA (Ent638_4063): Manganese superoxide dismutase (EC 1.15.1.1)
Operon arcA
  Site: TTGATATATGTCAA at -291 (score 5.1)
  arcA (Ent638_0562): Aerobic respiration control protein arcA
Operon soxS
  Site: ATGCTTTTAATCAG at -217 (score 3.8)
  soxS (Ent638_0266): AraC-family transcriptional regulator
Operon ompW
  Site: TTAATCTGGATCAA at -117 (score 4.1)
  ompW (Ent638_2283): outer membrane protein W; colicin S4 receptor; putative transporter
Operon fnr
  Site: TTGACCAATATCAA at -33 (score 4.6)
  fnr (Ent638_1853): Fumarate and nitrate reduction regulatory protein
Operon hcp-hcr
  Site: TTGCGCTAAATCAA at -110 (score 4.4)
  hcp (Ent638_1390): Hydroxylamine reductase (EC 1.7.-.-)
  hcr (Ent638_1389): NADH oxidoreductase hcr (EC 1.-.-.-)
Operon gnd
  Site: GTGACATAGATCAG at -112 (score 3.7)
  gnd (Ent638_2642): 6-phosphogluconate dehydrogenase, decarboxylating (EC 1.1.1.44)
